EC 2.5.1.144: S-sulfo-L-cysteine synthase (O-acetyl-L-serine-dependent)

Reaction catalysed:
- O-acetyl-L-serine + thiosulfate = S-sulfo-L-cysteine + acetate + H(+)
Other names: cysteine synthase B
Comments:
- In plants, the activity is catalyzed by a chloroplastic enzyme that plays an important role in chloroplast function and is essential for light-dependent redox regulation within the chloroplast.
- The bacterial enzyme also catalyzes the activity of EC 2.5.1.47. cf. EC 2.8.5.1.
Class: Transferases (EC 2.-.-.-) > Transferring alkyl or aryl groups, other than methyl groups (EC 2.5.-.-) > Transferring alkyl or aryl groups, other than methyl groups (EC 2.5.1.-)
Rhea reactions: O-acetyl-L-serine + thiosulfate = S-sulfo-L-cysteine + acetate + H(+) (RHEA:30891)
Cofactors recorded on its proteins: pyridoxal 5'-phosphate (1)

Swiss-Prot proteins (1 in 1 organisms):
- Arabidopsis thaliana (Mouse-ear cress): CS26 (O22682)
